Cytochrome c oxidase subunit 1 (gene COXI, UniProt A5YMT7, BMDBP00030)

Organism: Bos taurus
Type: enzyme
General function: Energy production and conversion
Specific function: Cytochrome c oxidase is the component of the respiratory chain that catalyzes the reduction of oxygen to water. Subunits 1-3 form the functional core of the enzyme complex. CO I is the catalytic subunit of the enzyme. Electrons originating in cytochrome c are transferred via the copper A center of subunit 2 and heme A of subunit 1 to the bimetallic center formed by heme A3 and copper B.

Pathways
Energy metabolism; Oxidative phosphorylation

Associated metabolites
Copper; Iron; Heme